guanosine ribonucleotides de novo biosynthesis (MetaCyc pathway)

4 reactions in ModelSEED biochemistry, ordered through shared intermediates.

1. ATP + GDP <=> ADP + GTP
  ATP:GDP phosphotransferase, rxn00237; EC 2.7.4.6; dG'0 -0.0 +/- 0.0 kcal/mol (openTECR)
2. H2O + NAD + IMP <=> NADH + H+ + XMP
  IMP:NAD+ oxidoreductase, rxn00834; EC 1.1.1.205
3. H2O + ATP + L-Glutamine + XMP => PPi + AMP + L-Glutamate + 2 H+ + GMP
  Xanthosine-5'-phosphate:L-glutamine amido-ligase (AMP-forming), rxn00917; EC 6.3.5.2
4. ATP + GMP <=> ADP + GDP
  ATP:GMP phosphotransferase, rxn00239; EC 2.7.4.8; dG'0 -0.6 +/- 0.7 kcal/mol (openTECR)

Classes: Purine Riboucleotide De Novo Biosynthesis; Purine Nucleotide De Novo Biosynthesis; Purine Nucleotide Salvage; Purine Nucleotide Biosynthesis; Nucleoside and Nucleotide Biosynthesis

Contained in: superpathway of guanosine nucleotides de novo biosynthesis I; superpathway of guanosine nucleotides de novo biosynthesis II; superpathway of purine nucleotide salvage; superpathway of purine nucleotides de novo biosynthesis I; superpathway of purine nucleotides de novo biosynthesis II; superpathway of histidine, purine, and pyrimidine biosynthesis